Ortholog: proprotein convertase subtilisin/kexin type 6
KEGG ortholog K08672
Symbol: PCSK6
EC: 3.4.21.-

Pathways
- Cornified envelope formation (map04382)

Functional classification
- KEGG Orthology (KO) > Brite Hierarchies > Protein families: metabolism > Peptidases and inhibitors
- KEGG Orthology (KO) > Brite Hierarchies > Protein families: genetic information processing > Chaperones and folding catalysts
- Peptidases and inhibitors > Serine peptidases > Family S8: subtilisin family
- Chaperones and folding catalysts > Intramolecular chaperones > Subtilisin family

Genes in model organisms
- Homo sapiens (human): PCSK6
- Mus musculus (house mouse): Pcsk6
- Rattus norvegicus (rat): Pcsk6
- Danio rerio (zebrafish): pcsk6

References
- Delic S et al. Identification and functional validation of CDH11, PCSK6 and SH3GL3 as novel glioma invasion-associated candidate genes. Neuropathol Appl Neurobiol 38:201-12 (2012) PMID:21722156
